Synechococcus elongatus PCC 7942: enzymatic reactions outside pathways, EC 5.4

Source: SynelCyc

Reactions:
- a 23S rRNA uridine1911/1915/1917 <=> a pseudouridine1911/1915/1917 in 23S rRNA (EC 5.4.99.23; RXN-11837)
   enzyme: Pseudouridine synthase, RluD, encoded by rluD (SYNPCC7942_1112)
- a uridine38-40 in tRNA <=> a pseudouridine38-40 in tRNA (EC 5.4.99.12; TRNA-PSEUDOURIDINE-SYNTHASE-I-RXN)
   enzyme: tRNA pseudouridine synthase D, encoded by truD (SYNPCC7942_1374)
   enzyme: tRNA pseudouridine synthase A, encoded by truA (SYNPCC7942_2207)
   enzyme: tRNA pseudouridine synthase B, encoded by truB (SYNPCC7942_1222)
- a uridine516 in 16S rRNA <=> a 16S rRNA pseudouridine516 (EC 5.4.99.19; RXN-11833)
   enzyme: Pseudouridine synthase, Rsu, encoded by rsuA1 (SYNPCC7942_1010), rsuA2 (SYNPCC7942_1514)
